Curated chemical-gene interactions, Comparative Toxicogenomics Database (part 5 of 20)
Organism: Mus musculus

- [bisphenol A co-treated with the compound co-treated with diethyl phthalate co-treated with diisononyl phthalate co-treated with di-n-octyl phthalate co-treated with Dibutyl Phthalate co-treated with butylbenzyl phthalate co-treated with diisodecyl phthalate] results in decreased expression of CAT mRNA (PMID 37364641)
- [diethyl phthalate co-treated with the compound co-treated with Dibutyl Phthalate co-treated with diisononyl phthalate co-treated with diisobutyl phthalate co-treated with butylbenzyl phthalate] results in decreased expression of CAT mRNA (PMID 28013214)
- [diethyl phthalate co-treated with the compound co-treated with diisononyl phthalate co-treated with Dibutyl Phthalate co-treated with diisobutyl phthalate co-treated with butylbenzyl phthalate] affects the expression of CAT mRNA (PMID 39150890)
- Gallic Acid inhibits the reaction [the compound results in decreased activity of CAT protein] (PMID 35196152)
- Lycopene inhibits the reaction [the compound results in increased expression of CAT mRNA] (PMID 35917956)
- Lycopene inhibits the reaction [the compound results in increased expression of CAT protein] (PMID 36610486)
- the compound results in increased methylation of and results in decreased expression of CBR4 mRNA (PMID 34120004)
- [diethyl phthalate co-treated with the compound co-treated with diisononyl phthalate co-treated with Dibutyl Phthalate co-treated with diisobutyl phthalate co-treated with butylbenzyl phthalate] affects the expression of CBS mRNA (PMID 39150890)
- PPARA protein promotes the reaction [the compound results in decreased expression of CBX2 mRNA] (PMID 19850644)
- [diethyl phthalate co-treated with the compound co-treated with diisononyl phthalate co-treated with Dibutyl Phthalate co-treated with diisobutyl phthalate co-treated with butylbenzyl phthalate] affects the expression of CCDC3 mRNA (PMID 39150890)
- [Streptozocin co-treated with the compound] results in decreased expression of CCKAR mRNA (PMID 31606821)
- [diethyl phthalate co-treated with the compound co-treated with diisononyl phthalate co-treated with Dibutyl Phthalate co-treated with diisobutyl phthalate co-treated with butylbenzyl phthalate] results in increased expression of CCL12 mRNA (PMID 40323316)
- [diethyl phthalate co-treated with the compound co-treated with diisononyl phthalate co-treated with Dibutyl Phthalate co-treated with diisobutyl phthalate co-treated with butylbenzyl phthalate] results in increased expression of CCL17 mRNA (PMID 40323316)
- [Dietary Sucrose co-treated with Dietary Fats co-treated with bisphenol A co-treated with the compound co-treated with Tetrachlorodibenzodioxin co-treated with 2,4,5,2',4',5'-hexachlorobiphenyl] results in increased expression of CCL2 mRNA (PMID 30722647)
- the compound promotes the reaction [Dietary Fats results in increased expression of CCL2 mRNA] (PMID 34303773)
- the compound promotes the reaction [[Lipopolysaccharides co-treated with IFNG protein] results in increased expression of CCL2 mRNA] (PMID 29718165)
- [diethyl phthalate co-treated with Dibutyl Phthalate co-treated with diisobutyl phthalate co-treated with the compound co-treated with butylbenzyl phthalate co-treated with diisononyl phthalate] results in increased expression of CCL2 mRNA (PMID 37021957)
- [diethyl phthalate co-treated with the compound co-treated with diisononyl phthalate co-treated with Dibutyl Phthalate co-treated with diisobutyl phthalate co-treated with butylbenzyl phthalate] results in increased expression of CCL2 mRNA (PMID 40323316)
- [Tetrachlorodibenzodioxin co-treated with 2,4,5,2',4',5'-hexachlorobiphenyl co-treated with the compound co-treated with bisphenol A] inhibits the reaction [Estrogens deficiency results in increased expression of CCL2 mRNA] (PMID 29175711)
- [diethyl phthalate co-treated with the compound co-treated with diisononyl phthalate co-treated with Dibutyl Phthalate co-treated with diisobutyl phthalate co-treated with butylbenzyl phthalate] results in increased expression of CCL21A mRNA (PMID 40323316)
- [the compound co-treated with Dietary Fats] results in increased expression of CCL3 mRNA (PMID 34303773)
- [the compound co-treated with OVAL protein] results in increased expression of CCL3 mRNA (PMID 23148021)
- Lycopene inhibits the reaction [the compound results in increased expression of CCL4 mRNA] (PMID 36583613)
- [bisphenol A co-treated with Tetrachlorodibenzodioxin co-treated with 2,4,5,2',4',5'-hexachlorobiphenyl co-treated with the compound] affects the reaction [[Dietary Fats co-treated with Sucrose] affects the expression of CCL5 mRNA] (PMID 25909471)
- [the compound co-treated with Dietary Fats] results in increased expression of CCL5 mRNA (PMID 34303773)
- the compound promotes the reaction [Dietary Fats results in increased expression of CCL5 mRNA] (PMID 34303773)
- [diethyl phthalate co-treated with Dibutyl Phthalate co-treated with diisobutyl phthalate co-treated with the compound co-treated with butylbenzyl phthalate co-treated with diisononyl phthalate] results in increased expression of CCL5 mRNA (PMID 37021957)
- Lycopene inhibits the reaction [the compound results in increased expression of CCL5 mRNA] (PMID 36583613)
- [diethyl phthalate co-treated with the compound co-treated with diisononyl phthalate co-treated with Dibutyl Phthalate co-treated with diisobutyl phthalate co-treated with butylbenzyl phthalate] results in increased expression of CCL7 mRNA (PMID 40323316)
- [diethyl phthalate co-treated with the compound co-treated with diisononyl phthalate co-treated with Dibutyl Phthalate co-treated with diisobutyl phthalate co-treated with butylbenzyl phthalate] results in increased expression of CCN1 mRNA (PMID 40323316)
- [diethyl phthalate co-treated with the compound co-treated with diisononyl phthalate co-treated with Dibutyl Phthalate co-treated with diisobutyl phthalate co-treated with butylbenzyl phthalate] affects the expression of CCN4 mRNA (PMID 39150890)
- [bisphenol A co-treated with the compound] results in decreased expression of CCNA1 mRNA (PMID 22828881)
- XAV939 inhibits the reaction [the compound results in increased expression of CCND1 mRNA] (PMID 39515621)
- XAV939 inhibits the reaction [the compound results in increased expression of CCND1 protein] (PMID 39515621)
- [diethyl phthalate co-treated with Dibutyl Phthalate co-treated with diisobutyl phthalate co-treated with the compound co-treated with butylbenzyl phthalate co-treated with diisononyl phthalate] results in decreased expression of CCND2 mRNA (PMID 39947446)
- [diethyl phthalate co-treated with the compound co-treated with Dibutyl Phthalate co-treated with diisononyl phthalate co-treated with diisobutyl phthalate co-treated with butylbenzyl phthalate] results in decreased expression of CCND2 mRNA (PMID 28013214)
- Estradiol inhibits the reaction [the compound results in decreased expression of CCND2 mRNA] (PMID 19874833)
- the compound promotes the reaction [Dietary Fats results in increased expression of CCR5 mRNA] (PMID 34303773)
- [the compound co-treated with Dibutyl Phthalate co-treated with butylbenzyl phthalate co-treated with 4-nonylphenol co-treated with 4-tert-octylphenol] results in decreased expression of CCT2 mRNA (PMID 30698749)
- PPARA protein affects the reaction [the compound results in increased expression of CCT7 protein] (PMID 21318169)
- [Streptozocin co-treated with the compound] results in increased expression of CD200R1 mRNA (PMID 31606821)
- PPARA protein inhibits the reaction [the compound results in decreased expression of CD209A mRNA] (PMID 19850644)
- [Dietary Sucrose co-treated with Dietary Fats co-treated with bisphenol A co-treated with the compound co-treated with Tetrachlorodibenzodioxin co-treated with 2,4,5,2',4',5'-hexachlorobiphenyl] results in increased expression of CD36 mRNA (PMID 30722647)
- the compound inhibits the reaction [[Lipopolysaccharides co-treated with IFNG protein] results in increased expression of CD36 mRNA] (PMID 29718165)
- the compound promotes the reaction [Dietary Fats results in increased expression of CD36 mRNA] (PMID 34303773)
- [diethyl phthalate co-treated with the compound co-treated with diisononyl phthalate co-treated with Dibutyl Phthalate co-treated with diisobutyl phthalate co-treated with butylbenzyl phthalate] results in increased expression of CD36 mRNA (PMID 39150890)
- [Ethanol co-treated with the compound] results in increased expression of CD36 mRNA (PMID 32325186)
- PPARA protein promotes the reaction [the compound results in increased expression of CD36 mRNA] (PMID 19850644)
- [Tetrachlorodibenzodioxin co-treated with bisphenol A co-treated with 2,4,5,2',4',5'-hexachlorobiphenyl co-treated with the compound co-treated with Dietary Fats] results in increased expression of CD36 mRNA (PMID 23756648)
- the compound inhibits the reaction [[CSF2 protein co-treated with IL4 protein] results in increased expression of CD40 protein] (PMID 21538406)
- the compound promotes the reaction [Dietary Fats results in increased expression of CD44 mRNA] (PMID 34303773)
- the compound promotes the reaction [Dietary Fats results in increased expression of CD68 mRNA] (PMID 34303773)
- the compound inhibits the reaction [[CSF2 protein co-treated with IL4 protein] results in increased expression of CD80 protein] (PMID 21538406)
- the compound inhibits the reaction [[CSF2 protein co-treated with IL4 protein] results in increased expression of CD86 protein] (PMID 21538406)
- Fulvestrant inhibits the reaction [the compound inhibits the reaction [[CSF2 protein co-treated with IL4 protein] results in increased expression of CD86 protein]] (PMID 21538406)
- PPARA protein promotes the reaction [the compound results in increased expression of CD9 mRNA] (PMID 19850644)
- [diethyl phthalate co-treated with the compound co-treated with Dibutyl Phthalate co-treated with diisobutyl phthalate co-treated with diisononyl phthalate co-treated with butylbenzyl phthalate] results in decreased secretion of CD93 protein (PMID 38954831)
- [diethyl phthalate co-treated with the compound co-treated with diisononyl phthalate co-treated with Dibutyl Phthalate co-treated with diisobutyl phthalate co-treated with butylbenzyl phthalate] affects the expression of CD93 mRNA (PMID 39150890)
- Colforsin inhibits the reaction [the compound results in increased expression of CDC25B protein] (PMID 33234378)
- PDE3A mRNA promotes the reaction [the compound results in increased expression of CDC25B protein] (PMID 33234378)
- [the compound co-treated with Streptozocin co-treated with Dietary Fats] results in increased expression of CDCA2 mRNA (PMID 33484791)
- the compound inhibits the reaction [[Streptozocin co-treated with Dietary Fats] results in decreased expression of CDCA2 mRNA] (PMID 33484791)
- [Streptozocin co-treated with Dietary Fats co-treated with the compound] results in increased expression of CDCP3 mRNA (PMID 33484791)
- [bisphenol A co-treated with the compound co-treated with diethyl phthalate co-treated with diisononyl phthalate co-treated with di-n-octyl phthalate co-treated with Dibutyl Phthalate co-treated with butylbenzyl phthalate co-treated with diisodecyl phthalate] results in decreased expression of CDH1 protein (PMID 37364641)
- the compound results in increased methylation of and results in decreased expression of CDH6 mRNA (PMID 34120004)
- [diethyl phthalate co-treated with the compound co-treated with diisononyl phthalate co-treated with Dibutyl Phthalate co-treated with diisobutyl phthalate co-treated with butylbenzyl phthalate] affects the expression of CDHR1 mRNA (PMID 39150890)
- the compound results in decreased methylation of and results in decreased expression of CDHR2 mRNA (PMID 34120004)
- [Streptozocin co-treated with Dietary Fats co-treated with the compound] results in increased expression of CDK15 mRNA (PMID 33484791)
- Estradiol inhibits the reaction [the compound results in decreased expression of CDK4 mRNA] (PMID 19874833)
- [diethyl phthalate co-treated with the compound co-treated with diisononyl phthalate co-treated with Dibutyl Phthalate co-treated with diisobutyl phthalate co-treated with butylbenzyl phthalate] affects the expression of CDK5R1 mRNA (PMID 39150890)
- PPARA protein promotes the reaction [the compound results in increased expression of CDKL2 mRNA] (PMID 19850644)
- [diethyl phthalate co-treated with Dibutyl Phthalate co-treated with diisobutyl phthalate co-treated with the compound co-treated with butylbenzyl phthalate co-treated with diisononyl phthalate] results in decreased expression of CDKN1A mRNA (PMID 39947446)
- [diethyl phthalate co-treated with the compound co-treated with Dibutyl Phthalate co-treated with diisononyl phthalate co-treated with diisobutyl phthalate co-treated with butylbenzyl phthalate] inhibits the reaction [CGA protein results in increased expression of CDKN1A mRNA] (PMID 33316053)
- [diethyl phthalate co-treated with Dibutyl Phthalate co-treated with the compound co-treated with butylbenzyl phthalate co-treated with diisobutyl phthalate co-treated with diisononyl phthalate] results in decreased expression of CDKN1B mRNA (PMID 37839492)
- [diethyl phthalate co-treated with the compound co-treated with diisononyl phthalate co-treated with Dibutyl Phthalate co-treated with diisobutyl phthalate co-treated with butylbenzyl phthalate] affects the expression of CDKN1C mRNA (PMID 39150890)
- [diethyl phthalate co-treated with the compound co-treated with Dibutyl Phthalate co-treated with diisononyl phthalate co-treated with diisobutyl phthalate co-treated with butylbenzyl phthalate] results in increased expression of CDKN2A mRNA (PMID 28013214)
- [diethyl phthalate co-treated with the compound co-treated with diisononyl phthalate co-treated with Dibutyl Phthalate co-treated with diisobutyl phthalate co-treated with butylbenzyl phthalate] affects the expression of CDO1 mRNA (PMID 39150890)
- PPARA protein promotes the reaction [the compound results in increased expression of CDV3 mRNA] (PMID 19850644)
- [diethyl phthalate co-treated with Dibutyl Phthalate co-treated with diisobutyl phthalate co-treated with the compound co-treated with butylbenzyl phthalate co-treated with diisononyl phthalate] results in increased expression of CEBPA mRNA (PMID 37021957)
- CEBPB protein inhibits the reaction [the compound results in decreased expression of SMYD3 protein] (PMID 38008054)
- CEBPB protein inhibits the reaction [the compound results in decreased expression of SOHLH1 protein] (PMID 38008054)
- Melatonin inhibits the reaction [the compound results in decreased expression of CEBPB protein] (PMID 38008054)
- [Tetrachlorodibenzodioxin co-treated with 2,4,5,2',4',5'-hexachlorobiphenyl co-treated with the compound co-treated with bisphenol A] results in increased expression of CEBPB mRNA (PMID 28433925)
- the compound results in increased expression of and results in increased activity of CEBPZ protein (PMID 35842051)
- [Streptozocin co-treated with the compound] results in decreased expression of CEL mRNA (PMID 31606821)
- PPARA protein promotes the reaction [the compound results in decreased expression of CELA1 mRNA] (PMID 19850644)
- [Streptozocin co-treated with the compound] results in decreased expression of CELA1 mRNA (PMID 31606821)
- [Streptozocin co-treated with the compound] results in decreased expression of CELA2A mRNA (PMID 31606821)
- [Streptozocin co-treated with the compound] results in decreased expression of CELA3B mRNA (PMID 31606821)
- the compound inhibits the reaction [[Streptozocin co-treated with Dietary Fats] results in decreased expression of CELF4 mRNA] (PMID 33484791)
- the compound results in increased methylation of and results in decreased expression of CELSR1 mRNA (PMID 34120004)
- [[Polystyrenes results in increased abundance of Microplastics] which co-treated with the compound] results in decreased expression of CENPB mRNA (PMID 36174316)
- [diethyl phthalate co-treated with the compound co-treated with diisononyl phthalate co-treated with Dibutyl Phthalate co-treated with diisobutyl phthalate co-treated with butylbenzyl phthalate] affects the expression of CENPM mRNA (PMID 39150890)
- [diethyl phthalate co-treated with the compound co-treated with diisononyl phthalate co-treated with Dibutyl Phthalate co-treated with diisobutyl phthalate co-treated with butylbenzyl phthalate] affects the expression of CERK mRNA (PMID 39150890)
- PPARA protein promotes the reaction [the compound results in increased expression of CES1D mRNA] (PMID 19850644)
- PPARA protein promotes the reaction [the compound results in increased expression of CES1G mRNA] (PMID 19850644)
- PPARA protein inhibits the reaction [the compound results in increased expression of CES2A mRNA] (PMID 19850644)
- PPARA protein inhibits the reaction [the compound results in increased expression of CES2C mRNA] (PMID 19850644)
- [Streptozocin co-treated with Dietary Fats co-treated with the compound] results in increased expression of CES2D-PS mRNA (PMID 33484791)
- [Tetrachlorodibenzodioxin co-treated with 2,4,5,2',4',5'-hexachlorobiphenyl co-treated with the compound co-treated with bisphenol A] results in decreased expression of CES2E mRNA (PMID 28433925)
- [Streptozocin co-treated with the compound] results in decreased expression of CES2H mRNA (PMID 31606821)
- PPARA protein promotes the reaction [the compound results in decreased expression of CES3B mRNA] (PMID 19850644)
- [Streptozocin co-treated with Dietary Fats co-treated with the compound] results in increased expression of CES4A mRNA (PMID 33484791)
- [diethyl phthalate co-treated with the compound co-treated with diisononyl phthalate co-treated with Dibutyl Phthalate co-treated with diisobutyl phthalate co-treated with butylbenzyl phthalate] affects the expression of CFAP299 mRNA (PMID 39150890)
- the compound inhibits the reaction [[Streptozocin co-treated with Dietary Fats] results in increased expression of CFAP45 mRNA] (PMID 33484791)
- the compound inhibits the reaction [[Streptozocin co-treated with Dietary Fats] results in decreased expression of CFAP69 mRNA] (PMID 33484791)
- PPARA protein inhibits the reaction [the compound results in decreased expression of CFLAR mRNA] (PMID 19850644)
- [diethyl phthalate co-treated with the compound co-treated with Dibutyl Phthalate co-treated with diisononyl phthalate co-treated with diisobutyl phthalate co-treated with butylbenzyl phthalate] affects the reaction [CGA protein results in increased expression of EDN2 mRNA] (PMID 33316053)
- [diethyl phthalate co-treated with the compound co-treated with Dibutyl Phthalate co-treated with diisononyl phthalate co-treated with diisobutyl phthalate co-treated with butylbenzyl phthalate] affects the reaction [CGA protein results in increased expression of MMP9 mRNA] (PMID 33316053)
- [diethyl phthalate co-treated with the compound co-treated with Dibutyl Phthalate co-treated with diisononyl phthalate co-treated with diisobutyl phthalate co-treated with butylbenzyl phthalate] affects the reaction [CGA protein results in increased expression of PGR mRNA] (PMID 33316053)
- [diethyl phthalate co-treated with the compound co-treated with Dibutyl Phthalate co-treated with diisononyl phthalate co-treated with diisobutyl phthalate co-treated with butylbenzyl phthalate] affects the reaction [CGA protein results in increased expression of PLAT mRNA] (PMID 33316053)
- [diethyl phthalate co-treated with the compound co-treated with Dibutyl Phthalate co-treated with diisononyl phthalate co-treated with diisobutyl phthalate co-treated with butylbenzyl phthalate] inhibits the reaction [CGA protein results in increased expression of IL6 mRNA] (PMID 33316053)
- [diethyl phthalate co-treated with the compound co-treated with Dibutyl Phthalate co-treated with diisononyl phthalate co-treated with diisobutyl phthalate co-treated with butylbenzyl phthalate] inhibits the reaction [CGA protein results in increased expression of PTGS2 mRNA] (PMID 33316053)
- [diethyl phthalate co-treated with the compound co-treated with Dibutyl Phthalate co-treated with diisononyl phthalate co-treated with diisobutyl phthalate co-treated with butylbenzyl phthalate] inhibits the reaction [CGA protein results in increased expression of SERPINB2 mRNA] (PMID 33316053)
- [diethyl phthalate co-treated with the compound co-treated with Dibutyl Phthalate co-treated with diisononyl phthalate co-treated with diisobutyl phthalate co-treated with butylbenzyl phthalate] inhibits the reaction [CGA protein results in increased expression of SERPINE1 mRNA] (PMID 33316053)
- [diethyl phthalate co-treated with the compound co-treated with Dibutyl Phthalate co-treated with diisononyl phthalate co-treated with diisobutyl phthalate co-treated with butylbenzyl phthalate] inhibits the reaction [CGA protein results in increased expression of TIMP1 mRNA] (PMID 33316053)
- [diethyl phthalate co-treated with the compound co-treated with Dibutyl Phthalate co-treated with diisononyl phthalate co-treated with diisobutyl phthalate co-treated with butylbenzyl phthalate] inhibits the reaction [CGA protein results in increased expression of WNT4 mRNA] (PMID 33316053)
- [diethyl phthalate co-treated with the compound co-treated with Dibutyl Phthalate co-treated with diisononyl phthalate co-treated with diisobutyl phthalate co-treated with butylbenzyl phthalate] promotes the reaction [CGA protein results in increased expression of MMP14 mRNA] (PMID 33316053)
- [diethyl phthalate co-treated with the compound co-treated with Dibutyl Phthalate co-treated with diisononyl phthalate co-treated with diisobutyl phthalate co-treated with butylbenzyl phthalate] promotes the reaction [CGA protein results in increased expression of MMP16 mRNA] (PMID 33316053)
- [diethyl phthalate co-treated with the compound co-treated with Dibutyl Phthalate co-treated with diisononyl phthalate co-treated with diisobutyl phthalate co-treated with butylbenzyl phthalate] promotes the reaction [CGA protein results in increased expression of SLCO2A1 mRNA] (PMID 33316053)
- Lycopene inhibits the reaction [the compound results in increased expression of CGAS mRNA] (PMID 36583613)
- Lycopene inhibits the reaction [the compound results in increased expression of CGAS protein] (PMID 36583613)
- PPARA protein inhibits the reaction [the compound results in decreased expression of CHCHD1 mRNA] (PMID 19850644)
- [Streptozocin co-treated with Dietary Fats co-treated with the compound] results in increased expression of CHGA mRNA (PMID 33484791)
- [Streptozocin co-treated with Dietary Fats co-treated with the compound] results in decreased expression of CHIL3 mRNA (PMID 33484791)
- PPARA protein promotes the reaction [the compound results in increased expression of CHRNA2 mRNA] (PMID 19850644)
- the compound inhibits the reaction [[Streptozocin co-treated with Dietary Fats] results in decreased expression of CHRNA4 mRNA] (PMID 33484791)
- [Streptozocin co-treated with Dietary Fats co-treated with the compound] results in decreased expression of CHST8 mRNA (PMID 33484791)
- [Tetrachlorodibenzodioxin co-treated with 2,4,5,2',4',5'-hexachlorobiphenyl co-treated with the compound co-treated with bisphenol A] results in increased expression of CIART mRNA (PMID 28433925)
- [bisphenol A co-treated with the compound co-treated with Tetrachlorodibenzodioxin co-treated with 2,4,5,2',4',5'-hexachlorobiphenyl] results in increased expression of CIDEC mRNA (PMID 30722647)
- [Dietary Fats co-treated with Dietary Sucrose] promotes the reaction [[bisphenol A co-treated with the compound co-treated with Tetrachlorodibenzodioxin co-treated with 2,4,5,2',4',5'-hexachlorobiphenyl] results in increased expression of CIDEC mRNA] (PMID 30722647)
- [Tetrachlorodibenzodioxin co-treated with 2,4,5,2',4',5'-hexachlorobiphenyl co-treated with the compound co-treated with bisphenol A] results in increased expression of CIDEC mRNA (PMID 28433925)
- Lycopene inhibits the reaction [the compound results in decreased expression of CLDN11 protein] (PMID 36087924)
- Lycopene inhibits the reaction [the compound results in decreased expression of CLDN5 protein] (PMID 36087924)
- the compound inhibits the reaction [[Streptozocin co-treated with Dietary Fats] results in increased expression of CLEC4D mRNA] (PMID 33484791)
- [diethyl phthalate co-treated with the compound co-treated with diisononyl phthalate co-treated with Dibutyl Phthalate co-treated with diisobutyl phthalate co-treated with butylbenzyl phthalate] affects the expression of CLIP3 mRNA (PMID 39150890)
- [Tetrachlorodibenzodioxin co-treated with 2,4,5,2',4',5'-hexachlorobiphenyl co-treated with the compound co-treated with bisphenol A] results in decreased expression of CLOCK mRNA (PMID 28433925)
- [Streptozocin co-treated with the compound] results in decreased expression of CLPS mRNA (PMID 31606821)
- PPARA protein promotes the reaction [the compound results in increased expression of CLYBL mRNA] (PMID 19850644)
- [diethyl phthalate co-treated with the compound co-treated with diisononyl phthalate co-treated with Dibutyl Phthalate co-treated with diisobutyl phthalate co-treated with butylbenzyl phthalate] affects the expression of CMAH mRNA (PMID 39150890)
- [diethyl phthalate co-treated with the compound co-treated with diisononyl phthalate co-treated with Dibutyl Phthalate co-treated with diisobutyl phthalate co-treated with butylbenzyl phthalate] affects the expression of CMBL mRNA (PMID 39150890)
- PPARA protein inhibits the reaction [the compound results in decreased expression of CMPK1 mRNA] (PMID 19850644)
- [the compound co-treated with Dibutyl Phthalate co-treated with butylbenzyl phthalate co-treated with 4-nonylphenol co-treated with 4-tert-octylphenol] results in increased expression of CNDP2 mRNA (PMID 30698749)
- [Streptozocin co-treated with Dietary Fats co-treated with the compound] results in increased expression of CNPY1 mRNA (PMID 33484791)
- [diethyl phthalate co-treated with the compound co-treated with diisononyl phthalate co-treated with Dibutyl Phthalate co-treated with diisobutyl phthalate co-treated with butylbenzyl phthalate] affects the expression of CNTN2 mRNA (PMID 39150890)
- [diethyl phthalate co-treated with the compound co-treated with diisononyl phthalate co-treated with Dibutyl Phthalate co-treated with diisobutyl phthalate co-treated with butylbenzyl phthalate] affects the expression of CNTNAP2 mRNA (PMID 39150890)
- [diethyl phthalate co-treated with the compound co-treated with diisononyl phthalate co-treated with Dibutyl Phthalate co-treated with diisobutyl phthalate co-treated with butylbenzyl phthalate] affects the expression of COL10A1 mRNA (PMID 39150890)
- [diethyl phthalate co-treated with the compound co-treated with Dibutyl Phthalate co-treated with diisobutyl phthalate co-treated with diisononyl phthalate co-treated with butylbenzyl phthalate] results in decreased secretion of COL18A1 protein (PMID 38954831)
- PPARA protein promotes the reaction [the compound results in decreased expression of COL18A1 mRNA] (PMID 19850644)
- [diethyl phthalate co-treated with the compound co-treated with diisononyl phthalate co-treated with Dibutyl Phthalate co-treated with diisobutyl phthalate co-treated with butylbenzyl phthalate] affects the expression of COL1A1 mRNA (PMID 39150890)
- [diethyl phthalate co-treated with the compound co-treated with diisononyl phthalate co-treated with Dibutyl Phthalate co-treated with diisobutyl phthalate co-treated with butylbenzyl phthalate] affects the expression of COL3A1 mRNA (PMID 39150890)
- [diethyl phthalate co-treated with the compound co-treated with diisononyl phthalate co-treated with Dibutyl Phthalate co-treated with diisobutyl phthalate co-treated with butylbenzyl phthalate] affects the expression of COL6A1 mRNA (PMID 39150890)
- [diethyl phthalate co-treated with the compound co-treated with diisononyl phthalate co-treated with Dibutyl Phthalate co-treated with diisobutyl phthalate co-treated with butylbenzyl phthalate] affects the expression of COL6A2 mRNA (PMID 39150890)
- [Streptozocin co-treated with Dietary Fats co-treated with the compound] results in increased expression of COL7A1 mRNA (PMID 33484791)
- [diethyl phthalate co-treated with the compound co-treated with diisononyl phthalate co-treated with Dibutyl Phthalate co-treated with diisobutyl phthalate co-treated with butylbenzyl phthalate] affects the expression of COL8A1 mRNA (PMID 39150890)
- [diethyl phthalate co-treated with the compound co-treated with diisononyl phthalate co-treated with Dibutyl Phthalate co-treated with diisobutyl phthalate co-treated with butylbenzyl phthalate] affects the expression of COMT mRNA (PMID 39150890)
- PPARA protein promotes the reaction [the compound results in increased expression of COX6B2 mRNA] (PMID 19850644)
- PPARA protein promotes the reaction [the compound results in increased expression of COX7B mRNA] (PMID 19850644)
- [Streptozocin co-treated with the compound] results in decreased expression of CPA1 mRNA (PMID 31606821)
- [Streptozocin co-treated with the compound] results in decreased expression of CPA2 mRNA (PMID 31606821)
- [Streptozocin co-treated with the compound] results in decreased expression of CPB1 mRNA (PMID 31606821)
- [diethyl phthalate co-treated with the compound co-treated with diisononyl phthalate co-treated with Dibutyl Phthalate co-treated with diisobutyl phthalate co-treated with butylbenzyl phthalate] affects the expression of CPNE8 mRNA (PMID 39150890)
- [bisphenol A co-treated with the compound co-treated with Dibutyl Phthalate co-treated with butylbenzyl phthalate co-treated with diethyl phthalate co-treated with di-n-octyl phthalate co-treated with diisodecyl phthalate co-treated with diisononyl phthalate] results in decreased expression of CPT1A mRNA (PMID 35739755)

Compound: Diethylhexyl Phthalate (MeSH D004051)
